Ortholog: pristinol synthase
KEGG ortholog K23045
EC: 4.2.3.182

Functional classification
  KEGG Orthology (KO) > Not Included in Pathway or Brite > Unclassified: metabolism > Enzymes with EC numbers
  Enzymes > 4. Lyases > 4.2  Carbon-oxygen lyases > 4.2.3  Acting on phosphates > 4.2.3.182  pristinol synthase

References
  Klapschinski TA et al. Pristinol, a Sesquiterpene Alcohol with an Unusual Skeleton from Streptomyces pristinaespiralis. Angew Chem Int Ed Engl 55:10141-4 (2016) doi:10.1002/anie.201605425
